CDK17 (Homo sapiens): relations recorded in HumanCyc
Pathway Commons derived these pairs by rule from the database's reactions. Any PMIDs belong to those reactions, and may not test the pair.

CDK17 catalyses a step that follows the step catalysed by OGA [PMID 11788610].